Relations of Homo sapiens NUDT9 in KEGG, through Pathway Commons
These relations were computed from reaction records, so a cited paper may support only one of the underlying steps.

NUDT9 catalyses a step that follows the step catalysed by CD38 [PMID 8253715].
NUDT9 catalyses a step that precedes the step catalysed by ACSL4; ACSM5; ACSS2; ADPGK; ASNS; ASS1; CARNS1; FBP1; HLCS; LIPT1; NADSYN1; PPCS; RBKS; RPIA; SEPHS1; SLC27A5; TKTL2.